trichotriol (cpd33435) in ModelSEED biochemistry

formula C15H26O5, charge 0, mass 286.367; SMILES CC1(O)CC[C@](C)([C@@]2(C)CC(O)C(O)C23CO3)C(O)C1; InChIKey RVVHFCQZGLCNHT-WPGIIJABSA-N

MetaCyc CPD-18385

Consumed in:
- trichotriol => 2 H2O + 3-hydroxytrichothecene (rxn40573)
- trichotriol => H2O + isotrichotriol (rxn48482)